enviPath rule Aldehyde > Carboxylate: [H][#6:1](-[#6:5])=[O:4]>>[#6:5]-[#6:1](-[#8-])=[O:4]

[H][#6:1](-[#6:5])=[O:4]
[#6:5]-[#6:1](-[#8-])=[O:4]